Automatic matches of the figure's words to Homo sapiens gene names (unchecked): MKNK2, EIF4E, SRSF1

Caption: Alternative splicing regulation of the Ras-MAPK pathway. Growth factors and cytokines activate receptor tyrosine kinases (RTKs) which in turn lead to activation of Ras. RTKs can be alternatively spliced to generate soluble truncated isoforms which act in a dominant-negative manner or constitutively active isoforms which are active regardless of ligand binding. Ras can be alternatively spliced to generate p19-Ras which cannot activate its downstream effector Raf. GTP-bound p21-Ras activates A-, B-, and C-Raf which can be alternatively spliced to generate inactive dominant-negative isoforms containing only the Ras binding domain (RBD) or constitutively active isoforms containing only the kinase domain. Oncogenic splicing factor hnRNP H inhibits the production of dominant-negative A-Raf isoforms. Raf phosphorylates MAPKK (MEK) which in turn phosphorylates MAPK-ERK. MAPKK1 and ERK1 can generate MAPKK1b and ERK1c, respectively, by alternative splicing to generate a parallel signalling pathway. MAPK-ERK can phosphorylate MNK2, which is alternatively spliced and regulated by the oncogenic splicing factor SRSF1. SRSF1 upregulates a prooncogenic Mnk2b isoform and reduces Mnk2a isoform of this kinase. Blue: tumor suppressors, red: oncogenes, and green: parallel pathway.
Paper: Regulation of the Ras-MAPK and PI3K-mTOR Signalling Pathways by Alternative Splicing in Cancer. Zahava Siegfried, et al. Int J Cell Biol. 2013;2013:568931. PMC3775402, F1
Pathway figure: Alternative splicing regulation of the Ras-MAPK pathway
